Relations of Homo sapiens SLC2A3P4 in Comparative Toxicogenomics Database, through Pathway Commons

SLC2A3P4 is affected by ethylparaben [PMID 37690743].